Canonical miRNA biogenesis pathway
MicroRNA Regulation of Epigenetic Modifiers in Breast Cancer. Brock Humphries, et al. Cancers (Basel). 2019 Jul;11(7):897. PMC6678197, F1

Canonical miRNA biogenesis pathway. miRNAs are transcribed in the nucleus via their own promoters or host gene promoters by RNA polymerase II or III, forming the primary miRNA transcripts which can range from hundreds to thousands of nucleotides long. Pri-miRNA transcripts are polyadenylated and capped, then subjected to a microprocessing cleavage event by an RNase III type enzyme, Drosha, and its binding partner DiGeorge syndrome critical region gene 8 (DGCR8) to form a 60–120 nucleotide long precursor miRNA transcript (pre-miRNA). After the cleavage event, pre-miRNAs are then exported out of the nucleus by exportin-5 to cytoplasm and again subjected to a microprocessing event by another RNase II enzyme, Dicer, to form a miRNA duplex. Unwinding of the miRNA duplex occurs and one strand is usually degraded, while the other is loaded into the RNA induced silencing complex (RISC). Once loaded, the RISC searches for targets of the miRNA in the genome. Once bound to a target mRNA, the RISC may induce negative expression of the mRNA by three ways: 1) mRNA destabilization and degradation, 2) mRNA translational inhibition, or 3) mRNA cleavage. The path at which the mRNA is regulated depends upon multiple factors of the mature miRNA.

Text mining of the figure suggests these Homo sapiens genes: DICER1, SCPEP1, DGCR8, DROSHA
